Pathway figure: A model for wingless actions presynaptically and postsynaptically at the NMJ of Drosophila
Paper: Presynaptic Local Signaling by a Canonical Wingless Pathway Regulates Development of the Drosophila Neuromuscular Junction. Claudia Miech, et al. J Neurosci. 2008 Oct 22;28(43):10875-10884. PMC2597682, F6
Possible Drosophila melanogaster genes, matched automatically to the figure's text: futsch, dsh, fz2, arr, Grip, sgg, wg

Caption: A model for wingless actions presynaptically and postsynaptically at the NMJ of Drosophila. a, Without a wingless signal, presynaptic dishevelled remains in an inactive state, and shaggy remains active, thereby preventing assembly of microtubule loops, probably by phosphorylation of futsch. Terminals therefore contain punctate futsch and depolymerized or disordered microtubules. The formation of additional boutons is blocked. b, Wingless signaling at the Drosophila NMJ activates two different intracellular cascades. Postsynaptically, the C-terminal cleavage of the receptor frizzled2 takes place, possibly after wg binds to its receptor-coreceptor complex frizzled2/arrow. The C terminus translocates to the muscle nucleus in a process requiring GRIP (; ). At the presynaptic arbor, wingless binds to the frizzled2/arrow complex and activates dishevelled. The glycogen synthase kinase shaggy is thereby blocked, which permits futsch to promote the organization of microtubules into loops, the budding of new boutons, and synaptic growth.
